Complex: Intron Lariat Spliceosome, type 2 complex
Organism: Homo sapiens
Complex Portal accession: CPX-26481
Also called: ILS2 spliceosome complex
Assembly: Hetero-43 mer

Intron lariat spliceosomal step 2 complex involved in the disassembly of the spliceosome through DHX15. The spliceosome executes pre-mRNA splicing through a highly dynamic series of compositional and conformational transitions encompassing assembly, activation, catalysis and disassembly of a highly dynamic structure, involving the binding and release of the small nuclear RNAs (snRNA) and protein factors which remove intronic sequence from pre-mRNA. Spliceosome stages are characterized as E, A, B and remodelling of the pre-catalytic spliceosome B complex into the activated spliceosome B-act and subsequently, the catalytically activated spliceosome C* complex to carry out two RNA-catalysed transesterification reactions that lead to intron removal and splicing together of the flanking 5' and 3'-exons. The B-act to C transitions involve extensive re-shuffling of spliceosome components; the B-act to C transition, propelled by the ATPase helicases is less dramatic compared to the B to B-act transition but involves a flux of considerably more proteins than the C to C* and P (post-catalytic spliceosome) to ILS (intron lariat spliceosome) transitions, which is driven by the ATPase/helicases DHX38 (Q92620) and DHX8, respectively.

Properties: ILS exists in two conformations, described as ILS1 (CPX-26480) and ILS2 (this complex). After the formation of ILS1 through DHX8-mediated release of the ligated exon, DHX15, mediates the disassembly of the ILS complex after ILS1 transitions into the ILS2 complex.

Gene Ontology: spliceosomal complex (GO:0005681); mRNA splicing, via spliceosome (GO:0000398); post-mRNA release spliceosomal complex (GO:0071014)

Components:
precursor messenger RNA (CHEBI:139356), 1 copy
DHX15 (ATP-dependent RNA helicase DHX15, UniProt O43143), 1 copy
PLRG1 (Pleiotropic regulator 1, UniProt O43660), 1 copy
AQR (RNA helicase aquarius, UniProt O60306), 1 copy
CDC40 (Pre-mRNA-processing factor 17, UniProt O60508), 1 copy
BCAS2 (Pre-mRNA-splicing factor SPF27, UniProt O75934), 1 copy
SYF2 (Pre-mRNA-splicing factor SYF2, UniProt O95926), 1 copy
SNRPB2 (U2 small nuclear ribonucleoprotein B'', UniProt P08579), 1 copy
SNRPA1 (U2 small nuclear ribonucleoprotein A', UniProt P09661), 1 copy
SNRPB (Small nuclear ribonucleoprotein-associated proteins B and B', UniProt P14678), 2 copies
BUD31 (Protein BUD31 homolog, UniProt P41223), 1 copy
SNRPE (Small nuclear ribonucleoprotein E, UniProt P62304), 2 copies
SNRPF (Small nuclear ribonucleoprotein F, UniProt P62306), 2 copies
SNRPG (Small nuclear ribonucleoprotein G, UniProt P62308), 2 copies
SNRPD1 (Small nuclear ribonucleoprotein Sm D1, UniProt P62314), 2 copies
SNRPD2 (Small nuclear ribonucleoprotein Sm D2, UniProt P62316), 2 copies
SNRPD3 (Small nuclear ribonucleoprotein Sm D3, UniProt P62318), 2 copies
SNW1 (SNW domain-containing protein 1, UniProt Q13573), 1 copy
EFTUD2 (116 kDa U5 small nuclear ribonucleoprotein component, UniProt Q15029), 1 copy
CWF19L2 (Pre-mRNA splicing factor CWF19L2, UniProt Q2TBE0), 1 copy
PRPF8 (Pre-mRNA-processing-splicing factor 8, UniProt Q6P2Q9), 1 copy
SNRNP40 (U5 small nuclear ribonucleoprotein 40 kDa protein, UniProt Q96DI7), 1 copy
CDC5L (Cell division cycle 5-like protein, UniProt Q99459), 1 copy
CRNKL1 (Crooked neck-like protein 1, UniProt Q9BZJ0), 1 copy
XAB2 (Pre-mRNA-splicing factor SYF1, UniProt Q9HCS7), 1 copy
RBM22 (Pre-mRNA-splicing factor RBM22, UniProt Q9NW64), 1 copy
CWC15 (Spliceosome-associated protein CWC15 homolog, UniProt Q9P013), 1 copy
PRPF19 (Pre-mRNA-processing factor 19, UniProt Q9UMS4), 4 copies
PPIE (Peptidyl-prolyl cis-trans isomerase E, UniProt Q9UNP9), 1 copy
PPIL1 (Peptidyl-prolyl cis-trans isomerase-like 1, UniProt Q9Y3C6), 1 copy
RNA URS00006767A8_9606, 1 copy
RNA URS00006A1489_9606, 1 copy
RNA URS000075BAAE_9606, 1 copy

EC: 5.2.1.8, 3.6.4.13, 2.3.2.27
Rhea reactions: RHEA:16237, RHEA:13065
PDB structures: 6ID1
Evidence: physical interaction evidence used in manual assertion (ECO:0000353); emdb:EMD-9647
References: PMID 39068178, PMID 30315277, PMID 31476650, PMID 38658629, PMID 35705093, PMID 30728453